# Uncharacterized protein YggC (yggC, b2928, UniProt P11664)

Organism: Escherichia coli K-12 MG1655
General function: kinase activity

## Gene Ontology
Function: ATP binding; kinase activity